1D-myo-inositol 1,4,5-trisphosphate(6-) (Homo sapiens): relations recorded in Recon X
The pairs below are inferred automatically from reactions and complexes. Any citations are for those, not for the pair itself.

1D-myo-inositol 1,4,5-trisphosphate(6-) is produced from 1-phosphatidyl-1D-myo-inositol 4,5-bisphosphate [PMID 1644792, 2167438, 7607669, 7612006, 7633416, 7789993 and 17 more].
1D-myo-inositol 1,4,5-trisphosphate(6-) is used to produce 1D-myo-inositol 1,3,4,5-tetrakisphosphate(8-) [PMID 1654894, 2906139, 11085927, 12027805, 12223481, 12747803 and 1 more]; 1D-myo-inositol 1,4,5,6-tetrakisphosphate(8-) [PMID 2906139, 12027805, 12223481]; 1D-myo-inositol 1,4-bisphosphate(4-) [PMID 2906139, 7721860, 8006039, 8013665, 8530088, 8769125 and 5 more].